Chromium Alloys
Mus musculus, Comparative Toxicogenomics Database, MeSH D002858

Chromium Alloys results in increased expression of mRNA:
- Ccl2, Il6, Nfatc1, Tnf, Tnfsf11 (PMID 25966675)

Chromium Alloys results in increased secretion of protein:
- Il1b, Il6, Tnf (PMID 19844976)

Chromium Alloys results in decreased expression of mRNA:
- Runx2, Sp7, Tnfrsf11b (PMID 25966675)

Chromium Alloys results in decreased secretion of protein:
- Cd80, Cd86 (PMID 19844976)

Chromium Alloys results in decreased expression of protein:
- Alpl (PMID 25966675)

Chromium Alloys affects the secretion of protein:
- Icam1 (PMID 19844976)

Interactions in context:
- Chromium Alloys results in increased activity of and results in increased expression of CAT protein (PMID 22419548)
- Chromium Alloys results in increased expression of and affects the activity of GSR protein (PMID 22419548)
- [Chromium Alloys co-treated with titanium alloy (TiAl6V4) co-treated with titanium nitride co-treated with Silicon Dioxide] results in increased expression of IL1A protein (PMID 12168658)
- lipopolysaccharide, E coli O55-B5 promotes the reaction [[Chromium Alloys co-treated with titanium alloy (TiAl6V4) co-treated with titanium nitride co-treated with Silicon Dioxide] results in increased expression of IL1A protein] (PMID 12168658)
- [Chromium Alloys co-treated with titanium alloy (TiAl6V4) co-treated with titanium nitride co-treated with Silicon Dioxide] results in increased expression of IL1B protein (PMID 12168658)
- Chromium Alloys promotes the reaction [Lipopolysaccharides results in increased secretion of IL1B protein] (PMID 10602080)
- lipopolysaccharide, E coli O55-B5 promotes the reaction [[Chromium Alloys co-treated with titanium alloy (TiAl6V4) co-treated with titanium nitride co-treated with Silicon Dioxide] results in increased expression of IL1B protein] (PMID 12168658)
- [Chromium Alloys co-treated with titanium alloy (TiAl6V4) co-treated with titanium nitride co-treated with Silicon Dioxide] results in increased expression of TNF protein (PMID 12168658)
- Chromium Alloys promotes the reaction [Lipopolysaccharides results in increased secretion of TNF protein] (PMID 10602080)
- lipopolysaccharide, E coli O55-B5 promotes the reaction [[Chromium Alloys co-treated with titanium alloy (TiAl6V4) co-treated with titanium nitride co-treated with Silicon Dioxide] results in increased expression of TNF protein] (PMID 12168658)

Effects on cell and tissue processes:
- Chromium Alloys results in increased positive regulation of cell death, in Osteoblasts, Stem Cells, Cell Line (PMID 25966675)
- Chromium Alloys results in decreased positive regulation of cell population proliferation, in Osteoblasts, Stem Cells, Cell Line (PMID 25966675)
- Chromium Alloys results in increased positive regulation of cytokine production involved in inflammatory response, in Osteoblasts, Stem Cells, Cell Line (PMID 25966675)
